Equation: [amino-group carrier protein]-C-terminal-gamma-(L-ornithyl)-L-glutamate + 2-oxoglutarate = [amino-group carrier protein]-C-terminal-gamma-(L-glutamyl-5-semialdehyde)-L-glutamate + L-glutamate
Left side:
- [amino-group carrier protein]-C-terminal-gamma-(L-ornithyl)-L-glutamate: GENERIC:13328; reactive part C-terminal-gamma-(L-ornithyl)-L-glutamyl residue (CHEBI:136763)
- 2-oxoglutarate [2-oxoglutarate(2−)]: CHEBI:16810; formula C5H4O5, charge -2; SMILES O=C([O-])CCC(=O)C(=O)[O-]
Right side:
- [amino-group carrier protein]-C-terminal-gamma-(L-glutamyl-5-semialdehyde)-L-glutamate: GENERIC:13327; reactive part C-terminal-gamma-(L-glutamyl 5-semialdehyde)-L-glutamyl group (CHEBI:136761)
- L-glutamate [L-glutamate(1−)]: CHEBI:29985; formula C5H8NO4, charge -1; SMILES [NH3+][C@@H](CCC(=O)[O-])C(=O)[O-]
Reaction SMILES (left to right): *N[C@@H](CCC(=O)N[C@@H](CCC[NH3+])C(=O)[O-])C(=O)[O-].O=C([O-])CCC(=O)C(=O)[O-]>>*N[C@@H](CCC(=O)N[C@@H](CCC=O)C(=O)[O-])C(=O)[O-].[NH3+][C@@H](CCC(=O)[O-])C(=O)[O-]
Status: approved, chemically balanced.

Enzymes curated in Swiss-Prot (9 proteins, 9 organisms):
- Aeropyrum pernix (strain ATCC 700893 / DSM 11879 / JCM 9820 / NBRC 100138 / K1): lysJ (Q9YBY6; by sequence model)
- Pyrobaculum aerophilum (strain ATCC 51768 / DSM 7523 / JCM 9630 / CIP 104966 / NBRC 100827 / IM2): lysJ (Q8ZV07; by sequence model)
- Pyrococcus abyssi (strain GE5 / Orsay): lysJ (Q9V1I4; by sequence model)
- Pyrococcus furiosus (strain ATCC 43587 / DSM 3638 / JCM 8422 / Vc1): lysJ (Q8U0B4; by sequence model)
- Pyrococcus horikoshii (strain ATCC 700860 / DSM 12428 / JCM 9974 / NBRC 100139 / OT-3): lysJ (O59401; by sequence model)
- Saccharolobus solfataricus (strain ATCC 35092 / DSM 1617 / JCM 11322 / P2) (Sulfolobus solfataricus): lysJ (Q7SI94; by sequence model)
- Sulfolobus acidocaldarius (strain ATCC 33909 / DSM 639 / JCM 8929 / NBRC 15157 / NCIMB 11770): lysJ (Q4JAP8; curator inference; PMID:23434852)
- Sulfurisphaera tokodaii (strain DSM 16993 / JCM 10545 / NBRC 100140 / 7) (Sulfolobus tokodaii): lysJ (Q976K0; by sequence model)
- Thermococcus kodakarensis (strain ATCC BAA-918 / JCM 12380 / KOD1) (Pyrococcus kodakaraensis (strain KOD1)): lysJ (Q5JFW3; by sequence model)

Literature: PMID:23434852, PMID:27566549, PMID:19620981

Enzyme classification: EC 2.6.1.124, [amino-group carrier protein]-gamma-(L-ornithyl)-L-glutamate aminotransferase
Cross-references: KEGG R10932; MetaCyc RXN-15007
Rhea entry RHEA:52672.
